UBXN7: pathway-derived functional interactions
Reactome functional interaction network. Organism: Homo sapiens.

- UBXN7 inhibits (-) [inhibition, shared input] RPS27A, UBA52, UBB, UBC.
- UBXN7 inhibits (-) [inhibition] EPAS1, HIF1A, HIF3A, UBE2D1, UBE2D2, UBE2D3.
- UBXN7 is acted on by [catalysis] ADRM1, PSMA1, PSMA2, PSMA3, PSMA4, PSMA5, PSMA6, PSMA7, PSMB1, PSMB2, PSMB3, PSMB4, PSMB5, PSMB6, PSMB7, PSMC1, PSMC2, PSMC3, PSMC4, PSMC5, PSMC6, PSMD1, PSMD11, PSMD12, PSMD13, PSMD14, PSMD2, PSMD3, PSMD6, PSMD7, PSMD8, SEM1.
- UBXN7 is functionally linked, without direction, to [catalysis, inhibition] MUL1.
- UBXN7 is functionally linked, without direction, to [same complex, same reaction, shared input] CCDC22, COMMD1, CUL2, ELOB, ELOC, RBX1, VHL.
- UBXN7 is functionally linked, without direction, to [same complex, shared input] CUL3, KEAP1, NFE2L2, NPLOC4, UFD1, VCP.